Zymosterol biosynthesis in Danio rerio (Zebrafish) (Brachydanio rerio)

Class: Steroid biosynthesis

Sub-pathway: zymosterol from lanosterol
Step 1 of 6: Lanosterol 14-alpha demethylase, gene cyp51, UniProt Q1JPY5, EC 1.14.14.154
  a 14alpha-methyl steroid + 3 reduced [NADPH--hemoprotein reductase] + 3 O2 => a Delta(14) steroid + formate + 3 oxidized [NADPH--hemoprotein reductase] + 4 H2O + 4 H(+) [RHEA:54028] PMID:24361620
  lanosterol + 3 reduced [NADPH--hemoprotein reductase] + 3 O2 => 4,4-dimethyl-5alpha-cholesta-8,14,24-trien-3beta-ol + formate + 3 oxidized [NADPH--hemoprotein reductase] + 4 H2O + 4 H(+) [RHEA:25286] PMID:24361620
  24,25-dihydrolanosterol + 3 reduced [NADPH--hemoprotein reductase] + 3 O2 => 4,4-dimethyl-8,14-cholestadien-3beta-ol + formate + 3 oxidized [NADPH--hemoprotein reductase] + 4 H2O + 4 H(+) [RHEA:45960]
  a 14alpha-methyl steroid + reduced [NADPH--hemoprotein reductase] + O2 => a 14alpha-hydroxymethyl steroid + oxidized [NADPH--hemoprotein reductase] + H2O + H(+) [RHEA:68060] PMID:24361620
  a 14alpha-hydroxymethyl steroid + reduced [NADPH--hemoprotein reductase] + O2 => a 14alpha-formyl steroid + oxidized [NADPH--hemoprotein reductase] + 2 H2O + H(+) [RHEA:68064] PMID:24361620
  a 14alpha-formyl steroid + reduced [NADPH--hemoprotein reductase] + O2 => a Delta(14) steroid + formate + oxidized [NADPH--hemoprotein reductase] + H2O + 2 H(+) [RHEA:68068] PMID:24361620
  lanosterol + reduced [NADPH--hemoprotein reductase] + O2 => 32-hydroxylanosterol + oxidized [NADPH--hemoprotein reductase] + H2O + H(+) [RHEA:75103] PMID:24361620
  32-hydroxylanosterol + reduced [NADPH--hemoprotein reductase] + O2 => 32-oxolanosterol + oxidized [NADPH--hemoprotein reductase] + 2 H2O + H(+) [RHEA:75107] PMID:24361620
  32-oxolanosterol + reduced [NADPH--hemoprotein reductase] + O2 => 4,4-dimethyl-5alpha-cholesta-8,14,24-trien-3beta-ol + formate + oxidized [NADPH--hemoprotein reductase] + H2O + 2 H(+) [RHEA:75111] PMID:24361620
  24,25-dihydrolanosterol + reduced [NADPH--hemoprotein reductase] + O2 => 32-hydroxy-24,25-dihydrolanosterol + oxidized [NADPH--hemoprotein reductase] + H2O + H(+) [RHEA:75079]
  32-hydroxy-24,25-dihydrolanosterol + reduced [NADPH--hemoprotein reductase] + O2 => 32-oxo-24,25-dihydrolanosterol + oxidized [NADPH--hemoprotein reductase] + 2 H2O + H(+) [RHEA:75087]
  32-oxo-24,25-dihydrolanosterol + reduced [NADPH--hemoprotein reductase] + O2 => 4,4-dimethyl-8,14-cholestadien-3beta-ol + formate + oxidized [NADPH--hemoprotein reductase] + H2O + 2 H(+) [RHEA:75083]
  Cofactors: heme
  Regulation: Inhibited by ketoconazole. May also be inhibited to a lesser extent by propiconazole.
  Location: Endoplasmic reticulum membrane; Single-pass membrane protein. Membrane; Single-pass membrane protein
  Function: Sterol 14alpha-demethylase that plays a critical role in the cholesterol biosynthesis pathway, being cholesterol the major sterol component in deuterostome membranes as well as a precursor for steroid hormone synthesis (PubMed:24361620). Cytochrome P450 monooxygenase that catalyzes the three-step oxidative removal of the 14alpha-methyl group (C-32) of sterols such as lanosterol (lanosta-8,24-dien-3beta-ol) and 24,25-dihydrolanosterol (DHL) in the form of formate, and converts the sterols to 4,4-dimethyl-5alpha-cholesta-8,14,24-trien-3beta-ol and 4,4-dimethyl-8,14-cholestadien-3beta-ol, respectively, which are intermediates of cholesterol biosynthesis (PubMed:24361620). Can also demethylate substrates not intrinsic to deuterostomes, such as eburicol (24-methylene-24,25-dihydrolanosterol), but at a lower rate than DHL (By similarity).
  Evidence for the pathway: curator inference (PMID:24361620)
Step 3 of 6: Methylsterol monooxygenase 1, gene msmo1, UniProt Q7ZW77, EC 1.14.18.9
  4,4-dimethyl-5alpha-cholest-7-en-3beta-ol + 6 Fe(II)-[cytochrome b5] + 3 O2 + 5 H(+) = 4alpha-carboxy-4beta-methyl-5alpha-cholest-7-ene-3beta-ol + 6 Fe(III)-[cytochrome b5] + 4 H2O [RHEA:55220]
  Cofactors: Fe cation
  Location: Endoplasmic reticulum membrane; Multi-pass membrane protein
